C-terminal L-alpha-aminoacyl-L-glutamyl-[tubulin] (cpd43045) in ModelSEED biochemistry

Formed in:
- H2O + C-terminal L-alpha-aminoacyl-L-glutamyl-L-glutamyl-[tubulin] <=> L-Glutamate + C-terminal L-alpha-aminoacyl-L-glutamyl-[tubulin] (rxn55536)
Consumed in:
- H2O + C-terminal L-alpha-aminoacyl-L-glutamyl-[tubulin] <=> L-Glutamate + C-terminal L-alpha-aminoacyl-[tubulin] (rxn55537)